Pathway figure: Non‐steroidal anti‐inflammatory drugs and other eicosanoid pathway modifiers on antiviral and allergic responses: EAACI task force on eicosanoids consensus report in times of COVID‐19
Paper: Effects of non‐steroidal anti‐inflammatory drugs and other eicosanoid pathway modifiers on antiviral and allergic responses: EAACI task force on eicosanoids consensus report in times of COVID‐19. Milena Sokolowska, et al. Allergy. 2022 Feb 25 :10.1111/all.15258. PMC9111413, F2
Automatic matches of the figure's words to Homo sapiens gene names (unchecked): IL25, BAS, IL5RA, IL33, TSLP
Automatic matches of the figure's words to Mus musculus gene names (unchecked): mc, Il4ra, Bas, Il5ra, Tslp

Caption: Eicosanoid pathways in viral infections and allergic inflammation of the respiratory airways are affected by several groups of medications. Eicosanoids are important immune mediators coordinating the inflammatory response to viral infections and allergen challenges between bronchial epithelial cells, airway‐resident and airway‐infiltrating immune cells. Several groups of drugs used in the treatment of allergic diseases and respiratory tract infections interfere with eicosanoid production and signaling pathways. Glucocorticoids (GCs) reduce the activity of phospholipase A2 (PLA2) and COX‐2, therefore restricting both the upstream substrate for eicosanoid production and subsequent enzyme. NSAIDs block COX‐1‐ and COX‐2‐mediated synthesis of prostaglandins by both bronchial epithelial cells and immune cells. This reduces tissue inflammation and alleviates the symptoms of infection, but at the same time affects the antiviral response. LTRAs block eicosanoid leukotriene signaling at the receptor level, reducing activation of granulocytes. Biologicals used in the treatment of allergic diseases (anti‐IL‐5, anti‐IL‐5Rα, anti‐IL‐4Rα, and anti‐IgE) interfere with the eicosanoid signaling in a non‐direct manner, by preventing undue activation of eosinophils and Th2 cells, as well as degranulation of basophils and mast cells. BAS—basophil; COX‐1—cyclooxygenase 1; CysLTs—cysteinyl leukotrienes; DC—dendritic cell; EOS—eosinophil; GCs—glucocorticoids; IFN—interferon; IL—interleukin; LOX—lipoxygenase; LTE4—leukotriene E4; LTRA—leukotriene receptor antagonists; LXA4—lipoxin A4; MC—mast cell; MO—monocyte; Mθ—macrophage; NEU—neutrophil; NSAIDs—non‐steroidal anti‐inflammatory drugs; PLA2—phospholipase A2; PGD2—prostaglandin D2; PGE2—prostaglandin E2; PGD2‐inh—prostaglandin D2 inhibitors; PUFA—polyunsaturated fatty acids; and TSLP—thymic stromal lymphopoietin
